Malonyl-CoA biosynthesis in Herpetosiphon aurantiacus (strain ATCC 23779 / DSM 785 / 114-95)

Class: Lipid metabolism

Sub-pathway: malonyl-CoA from acetyl-CoA
Step 1 of 1: Acetyl-coenzyme A carboxylase carboxyl transferase subunit beta, gene accD (Haur_3537), UniProt A9B536, EC 2.1.3.15
  N(6)-carboxybiotinyl-L-lysyl-[protein] + acetyl-CoA = N(6)-biotinyl-L-lysyl-[protein] + malonyl-CoA [RHEA:54728]
  Cofactors: Zn(2+)
  Location: Cytoplasm
  Evidence for the pathway: by sequence model
